Curated chemical-gene interactions, Comparative Toxicogenomics Database
Organism: organism not stated

The compound results in decreased activity of protein:
- FASLG (PMID 20061541)

Compound: vacuolin-1 (MeSH C503870)
